MNXR160517: Formation of 1-Palmitoylglycerophosphoethanolamine by Phospholipase A2

Reaction: phosphatidylethanolamine (MNXM115) + H2O (WATER) = 1-hexadecanoyl-sn-glycero-3-phosphoethanolamine (MNXM32511) + R total 2 position (MNXM739609)
Not balanced or not checked.

The same reaction in each source database:
- BiGG PEPALM_HSPLA2 (Formation of 1-Palmitoylglycerophosphoethanolamine by Phospholipase A2): H+ + R total 2 position + 1-Palmitoylglycerophosphoethanolamine = H2O H2O + Phosphatidylethanolamine (homo sapiens)
